The MAD2-TLR4-MyD88 axis in paclitaxel resistance in ovarian cancer
The role of the MAD2-TLR4-MyD88 axis in paclitaxel resistance in ovarian cancer. Mark Bates, et al. PLoS One. 2020;15(12):e0243715. PMC7769460, F6

Microarray analysis revealed that TLR4 controls genes related to EMT, survival and proliferation, steroid and lipid metabolism, olfactory receptor signalling, adhesion, coagulation and complement cascades, and ErbB signalling. A hierarchial clustering heatmap was generated using Morpheus from the broad institute. KEGG pathway maps were generated using DAVID, red stars indicate genes significantly altered in the TLR4 knockdown microarray data set.

Automatic matches of the figure's words to Homo sapiens gene names (unchecked): MAX, TLR4, OR2B2, CBLB, HBEGF, CRK, CDK19, MMP13, ADAM17, BMPR2, CD44, CCBE1, LAMC2, EPCAM, HMGCS1, INSIG1, SCD, CD164, CDC20, CENPK, KIF14, KNSTRN, NDC80, KIT, PEAR1, AREG, PLAUR, OR7E24, BIK, TFDP2, OMP, TH
